Organism: Homo sapiens
Source: CollecTRI2
Regulator class: candidate transcription cofactor
Content: signed links from curated resources and from text mining of abstracts (ExTRI2); counts in brackets are statements of an increase or a decrease

Repressed targets (6):
- CH25H (cholesterol 25-hydroxylase): ExTRI2; PMID 35095845
- IFITM3 (interferon induced transmembrane protein 3): ExTRI2; PMID 35095845
- IFNA1 (interferon alpha 1): ExTRI2; PMID 35095845
- ISG15 (ISG15 ubiquitin like modifier): ExTRI2; PMID 35095845
- MX1 (MX dynamin like GTPase 1): ExTRI2; PMID 35095845
- RSAD2 (radical S-adenosyl methionine domain containing 2): ExTRI2; PMID 35095845

Regulator: NAA60 (N-alpha-acetyltransferase 60, NatF catalytic subunit)
